Subunit: BCDIN3D
Organism: Homo sapiens

Complexes listed under this subunit:
BCDIN3D x4 [PDB; PDB:6l8u]